Pathway: L-lysine biosynthesis via DAP pathway
Organism: Methanocaldococcus jannaschii (strain ATCC 43067 / DSM 2661 / JAL-1 / JCM 10045 / NBRC 100440) (Methanococcus jannaschii)

Class: Amino-acid biosynthesis

Sub-pathway: (S)-tetrahydrodipicolinate from L-aspartate
Step 1 of 4: Probable aspartokinase, gene MJ0571, UniProt Q57991, EC 2.7.2.4
  L-aspartate + ATP = 4-phospho-L-aspartate + ADP [RHEA:23776]
Step 2 of 4: Aspartate-semialdehyde dehydrogenase, gene asd (MJ0205), UniProt Q57658, EC 1.2.1.11
  L-aspartate 4-semialdehyde + phosphate + NADP(+) = 4-phospho-L-aspartate + NADPH + H(+) [RHEA:24284] PMID:16225889
  Function: Catalyzes the NADPH-dependent formation of L-aspartate-semialdehyde (L-ASA) by the reductive dephosphorylation of L-aspartyl-4-phosphate. To a lesser extent, is able to use NAD instead of NADP.
  Evidence for the pathway: by sequence model
Step 3 of 4: 4-hydroxy-tetrahydrodipicolinate synthase, gene dapA (MJ0244), UniProt Q57695, EC 4.3.3.7
  L-aspartate 4-semialdehyde + pyruvate = (2S,4S)-4-hydroxy-2,3,4,5-tetrahydrodipicolinate + H2O + H(+) [RHEA:34171]
  Location: Cytoplasm
  Function: Catalyzes the condensation of (S)-aspartate-beta-semialdehyde [(S)-ASA] and pyruvate to 4-hydroxy-tetrahydrodipicolinate (HTPA).
  Evidence for the pathway: by sequence model
Step 4 of 4: 4-hydroxy-tetrahydrodipicolinate reductase, gene dapB (MJ0422), UniProt Q57865, EC 1.17.1.8
  (S)-2,3,4,5-tetrahydrodipicolinate + NAD(+) + H2O = (2S,4S)-4-hydroxy-2,3,4,5-tetrahydrodipicolinate + NADH + H(+) [RHEA:35323]
  (S)-2,3,4,5-tetrahydrodipicolinate + NADP(+) + H2O = (2S,4S)-4-hydroxy-2,3,4,5-tetrahydrodipicolinate + NADPH + H(+) [RHEA:35331]
  Location: Cytoplasm
  Evidence for the pathway: by sequence model

Sub-pathway: LL-2,6-diaminopimelate from (S)-tetrahydrodipicolinate (aminotransferase route)
Step 1 of 1: LL-diaminopimelate aminotransferase, gene dapL (MJ1391), UniProt Q58786, EC 2.6.1.83
  (2S,6S)-2,6-diaminopimelate + 2-oxoglutarate = (S)-2,3,4,5-tetrahydrodipicolinate + L-glutamate + H2O + H(+) [RHEA:23988] PMID:20418392
  Cofactors: pyridoxal 5'-phosphate
  Location: Cytoplasm
  Function: Involved in the synthesis of meso-diaminopimelate (m-DAP or DL-DAP), required for both lysine and peptidoglycan biosynthesis. Catalyzes the direct conversion of tetrahydrodipicolinate to LL-diaminopimelate, a reaction that requires three enzymes in E.coli.
  Evidence for the pathway: curator inference

Sub-pathway: DL-2,6-diaminopimelate from LL-2,6-diaminopimelate
Step 1 of 1: Diaminopimelate epimerase, gene dapF (MJ1119), UniProt Q58519, EC 5.1.1.7
  (2S,6S)-2,6-diaminopimelate = meso-2,6-diaminopimelate [RHEA:15393]
  Location: Cytoplasm
  Evidence for the pathway: by sequence model

Sub-pathway: L-lysine from DL-2,6-diaminopimelate
Step 1 of 1: Diaminopimelate decarboxylase, gene lysA (MJ1097), UniProt Q58497, EC 4.1.1.20
  meso-2,6-diaminopimelate + H(+) = L-lysine + CO2 [RHEA:15101] PMID:12429091
  Cofactors: pyridoxal 5'-phosphate
  Regulation: Competitively inhibited by the substrate analog azelaic acid in vitro but not in vivo.
  Function: Specifically catalyzes the decarboxylation of meso-diaminopimelate (meso-DAP) to L-lysine.
  Evidence for the pathway: by sequence model
